EC 3.2.2.31: adenine glycosylase (BRENDA)

Chepanoske, C.L.; Golinelli, M.P.; Williams, S.D.; David, S.S. Positively charged residues within the iron-sulfur cluster loop of E. coli MutY participate in damage recognition and removal (2000), Arch. Biochem. Biophys., 380, 11-19 .
Organisms: Escherichia coli
Protein: mutY (P17802)
Natural substrates and products: the enzyme is specific for adenine removal from 7,8-dihydro-8-oxoguanine:adenine as well as guanine:adenine, and cytosine:adenine mispairs in double-stranded DNA
Substrates and products: substrate recognition is evaluated using a DNA duplex containing a 2'-deoxyadenosine analog in a base pair opposite guanine or 7,8-dihydro-8-oxoguanine
Variants: K196A (the mutant enzyme exhibits a slight reduction of the rate of adenine removal from a G:A base pair-containing duplex compared to the wild type enzyme); K198A (the mutant enzyme exhibits a significant reduction (15fold) of the rate of adenine removal from a G:A base pair-containing duplex compared to the wild type enzyme); R194A (the mutant shows wild type activity)
Names used: mutY

Lu, A.L.; Lee, C.Y.; Li, L.; Li, X. Physical and functional interactions between Escherichia coli MutY and endonuclease VIII (2006), Biochem. J., 393, 381-387 .
Organisms: Escherichia coli
Substrates and products: DNA containing a 5-hydroxyuracil/adenine mismatch + H2O -> ? (the enzyme has a moderate affinity for DNA containing a 5-hydroxyuracil/adenine mismatch)
KM: 0.000224 mM for DNA containing a 5-hydroxyuracil/adenine mismatch (at pH 7.6 and 37°C)
kcat: 0.000025 s-1 for DNA containing a 5-hydroxyuracil/adenine mismatch (at pH 7.6 and 37°C)
kcat/KM: 1.07 mM-1 s-1 for DNA containing a 5-hydroxyuracil/adenine mismatch (at pH 7.6 and 37°C)
Function: physiological function (the enzyme can remove misincorporated adenine opposite guanine or 7,8-dihydro-8-oxoguanine on the template strand during DNA replication. The enzyme has a role in preventing the mutagenic effects of 5-hydroxyuracil)
Names used: mutY

Michaels, M.L.; Tchou, J.; Grollman, A.P.; Miller, J.H. A repair system for 8-oxo-7,8-dihydrodeoxyguanine (1992), Biochemistry, 31, 10964-10968 .
Organisms: Escherichia coli
Natural substrates and products: DNA containing an adenine:7,8-dihydro-8-oxoguanine mispair + H2O -> DNA containing an abasic site + adenine (primary substrate in vivo)
Substrates and products: DNA containing an adenine:7,8-dihydro-8-oxoadenine mismatch + H2O -> ?; DNA containing an adenine:cytosine mismatch + H2O -> ?; DNA containing an adenine:guanine mismatch + H2O -> ?; no activity with DNA containing an cytosine:7,8-dihydro-8-oxoguanine mismatch
Names used: mutY

Porello, S.L.; Leyes, A.E.; David, S.S. Single-turnover and pre-steady-state kinetics of the reaction of the adenine glycosylase MutY with mismatch-containing DNA substrates (1998), Biochemistry, 37, 14756-14764 .
Organisms: Escherichia coli
Substrates and products: DNA containing a 7,8-dihydro-8-oxo-2'-deoxyguanosine:adenine mismatch + H2O the enzyme shows 6fold faster adenine removal compared to DNA containing a guanine:adenine mismatch. However, under conditions where the concentration of the enzyme is much lower than the concentration of DNA, 7,8-dihydro-8-oxo-2'-deoxyguanosine:adenine substrates are not quantitatively converted to product due to the inefficient turnover resulting from slow product release; products: (not stated); DNA containing a guanine:adenine mismatch + H2O -> (not stated)
Function: physiological function the enzyme plays an important role in the prevention of DNA mutations resulting from the presence of the oxidatively damaged lesion 7,8-dihydro-8-oxo-2'-deoxyguanosine in DNA by the removal of misincorporated adenine residues in 7,8-dihydro-8-oxo-2'-deoxyguanosine:adenine mispairs and also exhibits adenine glycosylase activity toward adenine in guanine:adenine and cytosine:adenine mismatches
Names used: adenine glycosylase; mutY

Porello, S.L.; Cannon, M.J.; David, S.S. A substrate recognition role for the [4Fe-4S]2+ cluster of the DNA repair glycosylase MutY (1998), Biochemistry, 37, 6465-6475 .
Organisms: Escherichia coli
Cofactors: [4Fe-4S]-center (the [4Fe-4S]2+ cluster is critical for the specific recognition of substrate DNA necessary for the adenine glycosylase activity of the enzyme)
Function: physiological function (the enzyme prevents mutations due to misincorporation of adenine opposite 7,8-dihydro-8-oxo-2'-deoxyguanosine during DNA replication by removing the adenine base)
Names used: mutY

Williams, S.D.; David, S.S. Formation of a Schiff base intermediate is not required for the adenine glycosylase activity of Escherichia coli MutY (1999), Biochemistry, 38, 15417-15424 .
Organisms: Escherichia coli
Natural substrates and products: the enzyme catalyzes the removal of adenine bases mispaired with 2'-deoxyguanosine and 7,8-dihydro-8-oxo-2'-deoxyguanosine in DNA
Variants: K142A (the enzyme shows a dramatic decrease in the amount of enzyme-DNA cross-links with both 7,8-dihydro-8-oxo-2'-deoxyguanosine:adenine (less than 2%) and guanine:adenine (less than 2%) mispairs, despite having the ability to bind DNA and to catalyze apurinic site formation to the same extent as wild type enzyme)
Subunits: x * 39000, SDS-PAGE
Names used: mutY

Williams, S.D.; David, S.S. A single engineered point mutation in the adenine glycosylase MutY confers bifunctional glycosylase/AP lyase activity (2000), Biochemistry, 39, 10098-10109 .
Organisms: Escherichia coli
Protein: mutY (P17802)
Natural substrates and products: DNA containing a 7,8-dihydro-8-oxo-2'-deoxyguanosine:adenine mismatch + H2O -> ?
Substrates and products: DNA containing a guanine:adenine mismatch + H2O -> ?; the enzyme has no activity with 2'-deoxyaristeromycin, 2'-deoxy-2'-fluoroadenosine, and 2'-deoxyformycin A
Variants: K142A (the mutant shows slightly reduced activity compared to the wild type enzyme); S120K (the mutant with bifunctional glycosylase/AP lyase activity is capable of catalyzing DNA strand scission at a rate equivalent to that of adenine excision for both guanine:adenine and 7,8-dihydro-8-oxo-2'-deoxyguanosine:adenine mispair substrates); S120K/K142A (the mutant with bifunctional glycosylase/AP lyase activity is capable of catalyzing DNA strand scission at a rate equivalent to that of adenine excision for both guanine:adenine and 7,8-dihydro-8-oxo-2'-deoxyguanosine:adenine mispair substrates)
Names used: mutY

Messick, T.E.; Chmiel, N.H.; Golinelli, M.P.; Langer, M.R.; Joshua-Tor, L.; David, S.S. Noncysteinyl coordination to the [4Fe-4S]2+ cluster of the DNA repair adenine glycosylase MutY introduced via site-directed mutagenesis. Structural characterization of an unusual histidinyl-coordinated cluster (2002), Biochemistry, 41, 3931-3942 .
Organisms: Escherichia coli
Protein: mutY (P17802)
Natural substrates and products: DNA containing a 7,8-dihydro-8-oxo-2'-deoxyguanosine:adenine mismatch + H2O -> ?
Substrates and products: DNA containing a guanine:adenine mismatch + H2O -> ?
Cofactors: [4Fe-4S]-center
Function: physiological function (the enzyme prevents DNA mutations caused by the misincorporation of adenine opposite 7,8-dihydro-8-oxo-2'-deoxyguanosine by catalyzing the deglycosylation of the aberrant adenine)
Variants: C199H (the mutant shows wild type activity); C199S (the mutant shows wild type activity)
Crystal structure: mutant enzyme C199H, hanging drop vapor diffusion method, using 1.6-1.8 M ammonium sulfate and 100 mM Tris-HCl, pH 8.5
Names used: DNA repair adenine glycosylase; mutY

Livingston, A.L.; Kundu, S.; Henderson Pozzi, M.; Anderson, D.W.; David, S.S. Insight into the roles of tyrosine 82 and glycine 253 in the Escherichia coli adenine glycosylase MutY (2005), Biochemistry, 44, 14179-14190 .
Organisms: Escherichia coli
Natural substrates and products: DNA containing a 7,8-dihydro-8-oxo-2'-deoxyguanosine:adenine mispair + H2O -> ?
Substrates and products: DNA containing a guanine:adenine mispair + H2O -> ?
Function: physiological function (the enzyme plays an important role in preventing 7,8-dihydro-8-oxo-2'-deoxyguanosine-associated mutations by removing adenines misincorporated opposite 7,8-dihydro-8-oxo-2'-deoxyguanosine lesions during DNA replication)
Variants: G253A (when 2'-deoxy-2'-fluoroadenosine in duplex paired with guanine or 7,8-dihydro-8-oxo-2'-deoxyguanosine is used, the mutant shows reduced binding affinity. Additionally, compromised glycosylase activity of the mutant enzyme is observed using the nonoptimal guanine:adenine substrate, or at low reaction temperatures); G253D (the mutant has a reduced adenine glycosylase activity and affinity for substrate analogues compared to the wild type enzyme); Y82C (the mutant has a reduced adenine glycosylase activity and affinity for substrate analogues compared to the wild type enzyme. Additionally, compromised glycosylase activity of the mutant enzyme is observed using the nonoptimal guanine:adenine substrate, or at low reaction temperatures); Y82F (when 2-deoxy-2-fluoroadenosine in duplex paired with guanine or 7,8-dihydro-8-oxo-2'-deoxyguanosine is used, the mutant shows reduced binding affinity. Additionally, compromised glycosylase activity of the mutant enzyme is observed using the nonoptimal guanine:adenine substrate, or at low reaction temperatures); Y82L (the mutant is unable to discriminate between guanine and 7,8-dihydro-8-oxo-2'-deoxyguanosine when paired with 2'-deoxy-2'-fluoroadenosine)
Purification: ammonium sulfate precipitation and HiTrap heparin column chromatography
Names used: adenine glycosylase; mutY

Eberle, R.J.; Coronado, M.A.; Caruso, I.P.; Lopes, D.O.; Miyoshi, A.; Azevedo, V.; Arni, R.K. Chemical and thermal influence of the [4Fe-4S]2+ cluster of A/G-specific adenine glycosylase from Corynebacterium pseudotuberculosis (2015), Biochim. Biophys. Acta, 1850, 393-400 .
Organisms: Corynebacterium pseudotuberculosis, Corynebacterium pseudotuberculosis ADK29561.1
Cofactors: [4Fe-4S]-center [Corynebacterium pseudotuberculosis]
Thermal stability: 45 °C (melting temperature) [Corynebacterium pseudotuberculosis]
Cloning: expressed in Escherichia coli BL21 (DE3) pLysS cells [Corynebacterium pseudotuberculosis]
Purification: ammonium sulfate precipitation, Ni-NTA column chromatography, and Superdex 75 gel filtration [Corynebacterium pseudotuberculosis]
Names used: A/G-specific adenine glycosylase [Corynebacterium pseudotuberculosis]; mutY [Corynebacterium pseudotuberculosis]

Chang, P.; Madabushi, A.; Lu, A. Insights into the role of Val45 and Gln182 of Escherichia coli MutY in DNA substrate binding and specificity (2009), BMC Biochem., 10, 19 .
Organisms: Escherichia coli
Natural substrates and products: DNA containing a 7,8-dihydro-8-oxo-2'-deoxyguanosine:adenine mismatch + H2O -> (not stated)
Substrates and products: DNA containing a 7,8-dihydro-8-oxo-2'-deoxyguanosine:adenine mismatch + H2O -> (not stated); DNA containing a 7,8-dihydro-8-oxo-2'-deoxyguanosine:thymine mismatch + H2O low activity; products: (not stated); DNA containing a guanine:adenine mismatch + H2O -> (not stated); DNA containing a thymine:guanine mismatch + H2O low activity; products: (not stated)
Variants: Q182L the mutant has significantly lower binding and glycosylase activities for adenine:guanine and adenine:7,8-dihydro-8-oxo-guanine mismatches than the wild type enzyme. The mutant has substantially increased affinity towards thymine:guanine, however, it does not exhibit any thymine/guanine or thymine/7,8-dihydro-8-oxo-guanine glycosylase activity; V45A the mutant has significantly lower binding and glycosylase activities for adenine:guanine and adenine:7,8-dihydro-8-oxo-guanine mismatches than the wild type enzyme. The mutant has substantially increased affinity towards thymine:guanine, however, it does not exhibit any thymine/guanine or thymine/7,8-dihydro-8-oxo-guanine glycosylase activity; V45A/Q182L the mutant has similar binding affinities to thymine/guanine as the wild type enzyme
Cloning: expressed in Escherichia coli PR70(DE3) cells Escherichia coli
Purification: ammonium sulfate precipitation, phosphocellulose column chromatography, hydroxylapatite column chromatography, heparin column chromatography, and Hitrap-S column chromatography
Names used: mutY

Eutsey, R.; Wang, G.; Maier, R.J. Role of a MutY DNA glycosylase in combating oxidative DNA damage in Helicobacter pylori (2007), DNA Repair, 6, 19-26 .
Organisms: Helicobacter pylori
Natural substrates and products: DNA containing a 7,8-dihydro-8-oxo-2'-deoxyguanosine:adenine mismatch + H2O -> ?; the enzyme shows no activity with DNA containing a guanine:adenine mismatch
Function: physiological function (the enzyme plays a significant role in oxidative DNA damage repair in vivo)
Cloning: expressed in Escherichia coli BL21 Rosetta pLys and PR70 cells
Purification: Ni-NTA column chromatography
Names used: mutY

de Faria, R.C.; Vila-Nova, L.G.; Bitar, M.; Resende, B.C.; Arantes, L.S.; Rebelato, A.B.; Azevedo, V.A.; Franco, G.R.; Machado, C.R.; Santos, L.L.; de Oliveira Lopes, D. Adenine glycosylase MutY of Corynebacterium pseudotuberculosis presents the antimutator phenotype and evidences of glycosylase/AP lyase activity in vitro (2016), Infect. Genet. Evol., 44, 318-329 .
Organisms: Corynebacterium pseudotuberculosis
Natural substrates and products: DNA containing a 7,8-dihydro-8-oxo-2'-deoxyguanosine:adenine mismatch + H2O -> ?
Substrates and products: no activity with DNA containing a 7,8-dihydro-8-oxo-2'-deoxyguanosine:cytosine mismatch
Cofactors: [4Fe-4S]-center
Function: physiological function (the enzyme in the prevention of mutations and the repair of oxidative DNA lesions)
Subunits: x * 34500, SDS-PAGE
Cloning: expressed in mutY gene deficient Escherichia coli BH980 cells
Purification: Ni-NTA column chromatography
Names used: adenine glycosylase; mutY

Manuel, R.C.; Czerwinski, E.W.; Lloyd, R.S. Identification of the structural and functional domains of MutY, an Escherichia coli DNA mismatch repair enzyme (1996), J. Biol. Chem., 271, 16218-16226 .
Organisms: Escherichia coli
Natural substrates and products: DNA containing a 7,8-dihydro-8-oxo-2'-deoxyguanosine:adenine mismatch + H2O -> ?; DNA containing a guanine:adenine mismatch + H2O -> ?
Subunits: x * 39100, calculated from amino acid sequence
Purification: Q-Sepharose and SP-Sepharose column chromatography, and Superdex 200 gel filtration
Names used: mutY

Pope, M.A.; Porello, S.L.; David, S.S. Escherichia coli apurinic-apyrimidinic endonucleases enhance the turnover of the adenine glycosylase MutY with G A substrates (2002), J. Biol. Chem., 277, 22605-22615 .
Organisms: Escherichia coli
Natural substrates and products: DNA containing a 7,8-dihydro-8-oxo-2'-deoxyguanosine:adenine mismatch + H2O -> ?; DNA containing a guanine:adenine mismatch + H2O -> ?
Cloning: expressed in Escherichia coli JM101 cells
Names used: adenine glycosylase; mutY

Wong, I.; Bernards, A.S.; Miller, J.K.; Wirz, J.A. A dimeric mechanism for contextual target recognition by MutY glycosylase (2003), J. Biol. Chem., 278, 2411-2418 .
Organisms: Escherichia coli
Subunits: homodimer
Cloning: expressed in Escherichia coli BL21(DE3) cells
Names used: mutY

Manuel, R.C.; Hitomi, K.; Arvai, A.S.; House, P.G.; Kurtz, A.J.; Dodson, M.L.; McCullough, A.K.; Tainer, J.A.; Lloyd, R.S. Reaction intermediates in the catalytic mechanism of Escherichia coli MutY DNA glycosylase (2004), J. Biol. Chem., 279, 46930-46939 .
Organisms: Escherichia coli
Natural substrates and products: DNA containing a 7,8-dihydro-8-oxo-2'-deoxyguanosine:adenine mismatch + H2O -> ?; DNA containing a guanine:adenine mismatch + H2O -> ?
Substrates and products: DNA containing a 7,8-dihydro-8-oxo-2'-deoxyguanosine:guanine mismatch + H2O -> ?; no activity with DNA containing a guanine:guanine mismatch
Variants: D138C (the mutation completely inhibits the ability of the enzyme to release guanine from DNA containing a guanine:7,8-dihydro-8-oxo-2'-deoxyguanosine mismatch); E37C (the mutation still catalyzes beta- and delta-elimination reactions and can be trapped as covalent enzyme-DNA intermediates by chemical reduction); K142A (the mutation still catalyzes beta- and delta-elimination reactions and can be trapped as covalent enzyme-DNA intermediates by chemical reduction); K20A (the mutation still catalyzes beta- and delta-elimination reactions and can be trapped as covalent enzyme-DNA intermediates by chemical reduction)
Cloning: expressed in Escherichia coli CC104 cells
Names used: mutY

Volk, D.; Thiviyanathan, V.; House, P.; Lloyd, R.; Gorenstein, D. Letter to the editor 1H, 13C and 15N resonance assignments of the C-terminal domain of MutY An adenine glycosylase active on G A mismatches (1999), J. Biomol. NMR, 14, 385-386 .
Organisms: Escherichia coli
Natural substrates and products: DNA containing a 7,8-dihydro-8-oxo-2'-deoxyguanosine:adenine mismatch + H2O -> ?; DNA containing a guanine:adenine mismatch + H2O -> ?
Cloning: expressed in Escherichia coli BL21(DE3) cells
Names used: adenine glycosylase; mutY

Chang, D.Y.; Gu, Y.; Lu, A.L. Fission yeast (Schizosaccharomyces pombe) cells defective in the MutY-homologous glycosylase activity have a mutator phenotype and are sensitive to hydrogen peroxide (2001), Mol. Genet. Genomics, 266, 336-342 .
Organisms: Schizosaccharomyces pombe
Natural substrates and products: DNA containing a 7,8-dihydro-8-oxo-2'-deoxyguanosine:adenine mismatch + H2O -> ?; DNA containing a guanine:adenine mismatch + H2O -> ?
Function: malfunction (an enzyme-knockout strain displays a 36fold higher frequency of spontaneous mutations than the wild type strain. Enzyme gene disruption causes increased sensitivity to H2O2 but not UV irradiation)
Variants: D172N (inactive)
Names used: adenine glycosylase; MYH

Michaels, M.L.; Pham, L.; Nghiem, Y.; Cruz, C.; Miller, J.H. MutY, an adenine glycosylase active on G-A mispairs, has homology to endonuclease III (1990), Nucleic Acids Res., 18, 3841-3845 .
Organisms: Escherichia coli
Natural substrates and products: DNA containing a 7,8-dihydro-8-oxo-2'-deoxyguanosine:adenine mismatch + H2O -> ?; DNA containing a guanine:adenine mismatch + H2O -> ?
Cofactors: [4Fe-4S]-center
Subunits: x * 39123, calculated from amino acid sequence
Names used: adenine glycosylase; mutY

Williams, S.D.; David, S.S. Evidence that MutY is a monofunctional glycosylase capable of forming a covalent Schiff base intermediate with substrate DNA (1998), Nucleic Acids Res., 26, 5123-5133 .
Organisms: Escherichia coli
Natural substrates and products: DNA containing a 7,8-dihydro-8-oxo-2'-deoxyguanosine:adenine mismatch + H2O -> ?; DNA containing a guanine:adenine mismatch + H2O -> ?
Names used: mutY

Chepanoske, C.L.; Porello, S.L.; Fujiwara, T.; Sugiyama, H.; David, S.S. Substrate recognition by Escherichia coli MutY using substrate analogs (1999), Nucleic Acids Res., 27, 3197-3204 .
Organisms: Escherichia coli
Natural substrates and products: DNA containing a 7,8-dihydro-8-oxo-2'-deoxyguanosine:adenine mismatch + H2O -> ?; DNA containing a guanine:adenine mismatch + H2O -> ?
Substrates and products: no activity with DNA containing 2'-deoxy-2'-fluoroadenosine, 2'-deoxyaristeromycin, and 2'-deoxyformycin A opposite either guanine or 7,8-dihydro-8-oxo-2'-deoxyguanosine
Names used: adenine glycosylase; mutY

Chmiel, N.H.; Golinelli, M.P.; Francis, A.W.; David, S.S. Efficient recognition of substrates and substrate analogs by the adenine glycosylase MutY requires the C-terminal domain (2001), Nucleic Acids Res., 29, 553-564 .
Organisms: Escherichia coli
Natural substrates and products: DNA containing a 7,8-dihydro-8-oxo-2'-deoxyguanosine:adenine mismatch + H2O -> ? (highest activity); DNA containing a guanine:adenine mismatch + H2O -> ?
Substrates and products: no activity with DNA containing tetrahydrofuran nucleotide, 2'-deoxyformycin, 2'-deoxy-2'-fluoroadenosine, 4-methylindole beta-deoxynucleoside, purine 2'-deoxynucleoside, and 2'-deoxycytifinde opposite either guanine or 7,8-dihydro-8-oxo-2'-deoxyguanosine
Cloning: expressed in Escherichia coli JM101 cells
Purification: heparin-Sepharose column chromatography
Names used: adenine glycosylase; mutY

Ma, H.; Lee, H.M.; Englander, E.W. N-terminus of the rat adenine glycosylase MYH affects excision rates and processing of MYH-generated abasic sites (2004), Nucleic Acids Res., 32, 4332-4339 .
Organisms: Rattus norvegicus
Protein: Mutyh (Q8R5G2)
Natural substrates and products: DNA containing a 7,8-dihydro-8-oxo-2'-deoxyguanosine:adenine mismatch + H2O -> ?; DNA containing a guanine:adenine mismatch + H2O -> ?
Cloning: expressed in HEK-293 cells
Names used: MYH

Woods, R.D.; OShea, V.L.; Chu, A.; Cao, S.; Richards, J.L.; Horvath, M.P.; David, S.S. Structure and stereochemistry of the base excision repair glycosylase MutY reveal a mechanism similar to retaining glycosidases (2016), Nucleic Acids Res., 44, 801-810 .
Organisms: Geobacillus stearothermophilus
Protein: mutY (P83847)
Natural substrates and products: DNA containing a 7,8-dihydro-8-oxo-2'-deoxyguanosine:adenine mismatch + H2O -> ?; DNA containing a guanine:adenine mismatch + H2O -> ?
Variants: Y126F (the mutant shows a 260fold slower rate of adenine removal compared to the wild type enzyme)
Crystal structure: enzyme bound to an azaribose transition state analog
Names used: mutY

Au, K.G.; Clark, S.; Miller, J.H.; Modrich, P. Escherichia coli mutY gene encodes an adenine glycosylase active on G-A mispairs (1989), Proc. Natl. Acad. Sci. USA, 86, 8877-8881 .
Organisms: Escherichia coli
Natural substrates and products: DNA containing a 7,8-dihydro-8-oxo-2'-deoxyguanosine:adenine mismatch + H2O -> ?
Substrates and products: DNA containing a guanine:adenine mismatch + H2O -> ?; no activity with DNA containing a adenine:cytosine mismatch, guanine:thymine mismatch, cytosine:thymine mismatch, or guanine:guanine mismatch
Subunits: x * 36000, SDS-PAGE
Names used: adenine glycosylase; mutY

Trasvina-Arenas, C.H.; Lopez-Castillo, L.M.; Sanchez-Sandoval, E.; Brieba, L.G. Dispensability of the [4Fe-4S] cluster in novel homologues of adenine glycosylase MutY (2016), FEBS J., 283, 521-540 .
Organisms: Entamoeba histolytica, Levilactobacillus brevis
Natural substrates and products: DNA containing an adenine:7,8-dihydro-8-oxoadenine mismatch + H2O -> adenine + DNA with apurinic site [Entamoeba histolytica, Levilactobacillus brevis]; DNA containing an adenine:guanine mismatch + H2O -> adenine + DNA with apurinic site [Entamoeba histolytica, Levilactobacillus brevis]
Cofactors: [4Fe-4S]-center (the [4Fe-4S] cluster is not necessary for the catalytic activity of the enzyme) [Entamoeba histolytica, Levilactobacillus brevis]
Variants: D149A (active site mutant) [Levilactobacillus brevis]; D179A (active site mutant) [Entamoeba histolytica]; E48A (active site mutant) [Levilactobacillus brevis]; E48A/D149A (active site mutant) [Levilactobacillus brevis]; E78A (active site mutant) [Entamoeba histolytica]; E78A/D179A (active site mutant) [Entamoeba histolytica]
Cloning: expressed as chimeric glycosylase in Escherichia coli JM101 cells [Entamoeba histolytica, Levilactobacillus brevis]
Names used: mutY [Entamoeba histolytica, Levilactobacillus brevis]

Eberle, R.J.; Coronado, M.A.; Peinado, R.S.; de Moraes, F.R.; Olivier, D.; Dreyer, T.; de Oliveira Lopes, D.; da Luz, B.S.R.; Azevedo, V.; Arni, R.K. The polyanions heparin and suramin impede binding of free adenine to a DNA glycosylase from C. pseudotuberculosis (2019), Int. J. Biol. Macromol., 125, 459-468 .
Organisms: Corynebacterium pseudotuberculosis
Inhibitors (-): heparin (competitive inhibitor); suramin (competitive inhibitor)
Names used: adenine/guanine-specific DNA glycosylase; mutY

Wang, L.; Lee, S.J.; Verdine, G.L. Structural basis for avoidance of promutagenic DNA repair by MutY adenine DNA glycosylase (2015), J. Biol. Chem., 290, 17096-17105 .
Organisms: Geobacillus stearothermophilus
Protein: mutY (P83847)
Natural substrates and products: DNA containing an adenine:8-oxoguanine mismatch + H2O -> ?; no activity with DNA containing a cytosine:8-oxoguanine mismatch
Variants: D144N (active site mutant); P164C (active site mutant)
Crystal structure: in complex with DNA, hanging drop vapor diffusion method, using 100 mM Tris, pH 8.0, 250 mM NaOAc, 29% (w/v) PEG 4000
Purification: MonoQ column chromatography
Names used: mutY

Zutterling, C.; Mursalimov, A.; Talhaoui, I.; Koshenov, Z.; Akishev, Z.; Bissenbaev, A.K.; Mazon, G.; Geacintov, N.E.; Gasparutto, D.; Groisman, R.; Zharkov, D.O.; Matkarimov, B.T.; Saparbaev, M. Aberrant repair initiated by the adenine-DNA glycosylase does not play a role in UV-induced mutagenesis in Escherichia coli (2018), PeerJ, 6, e6029 .
Organisms: Escherichia coli
Natural substrates and products: DNA containing an adenine:7,8-dihydro-8-oxoadenine mismatch + H2O -> adenine + DNA with apurinic site
Substrates and products: DNA containing an adenine:guanine mismatch + H2O -> adenine + DNA with apurinic site; the enzyme does not excise adenine when it is paired with cyclobutane pyrimidine dimer and pyrimidine (6-4) pyrimidone photoproduct adducts in duplex DNA
Function: physiological function (the enzyme is not involved in the aberrant DNA repair of UV-induced DNA damage)
Names used: adenine-DNA glycosylase; MicA; mutY

Tyugashev, T.; Kuznetsova, A.; Kuznetsov, N.; Fedorova, O. Interaction features of adenine DNA glycosylase MutY from E. coli with DNA substrates (2017), Russ. J. Bioorg. Chem., 43, 13-22 .
Organisms: Escherichia coli
Protein: mutY (P17802)
Natural substrates and products: DNA containing an adenine:7,8-dihydro-8-oxoguanine mismatch + H2O -> ? (very high specificity)
Substrates and products: DNA containing an adenine:7,8-dihydro-8-oxoguanine mismatch + H2O -> ?; DNA containing an adenine:guanine mismatch + H2O -> ?
Cloning: expressed in Escherichia coli BL21(DE3) cells
Purification: Q-Sepharose column chromatography and HiTrap chelating column chromatography
Names used: adenine DNA glycosylase; mutY